Curated chemical-gene interactions, Comparative Toxicogenomics Database
Organism: Mus musculus

Effects on cell and tissue processes:
- [[Azoxymethane co-treated with Dextran Sulfate] affects metabolic process] which results in increased abundance of the compound, in Serum (PMID 32537472)
- Quercetin inhibits the reaction [[[Azoxymethane co-treated with Dextran Sulfate] affects metabolic process] which results in increased abundance of the compound], in Serum (PMID 32537472)

Compound: alpha-ketobutyric acid (MeSH C005087)
